14,15-epoxy-5,8,11-eicosatrienoic acid
Mus musculus, Comparative Toxicogenomics Database, MeSH C046782

14,15-epoxy-5,8,11-eicosatrienoic acid results in increased phosphorylation of protein:
- Mapk1, Mapk3 (PMID 19464254)

Interactions in context:
- 14,15-epoxy-5,8,11-eicosatrienoic acid analog promotes the reaction [REN2 protein results in increased expression of ACE2 protein] (PMID 27428043)
- 14,15-epoxy-5,8,11-eicosatrienoic acid analog inhibits the reaction [REN2 protein results in increased expression of AGT protein modified form] (PMID 27428043)
- [Arsenites results in increased expression of and results in increased activity of EPHX2 protein] which results in decreased abundance of 14,15-epoxy-5,8,11-eicosatrienoic acid (PMID 22680237)
- EPHX2 gene mutant form results in increased abundance of 14,15-epoxy-5,8,11-eicosatrienoic acid (PMID 19896470)
- [Mercuric Chloride results in increased expression of and results in increased activity of EPHX2 protein] which results in decreased abundance of 14,15-epoxy-5,8,11-eicosatrienoic acid (PMID 24472606)
- 14,15-epoxy-5,8,11-eicosatrienoic acid analog inhibits the reaction [REN2 protein results in increased transport of 8-epi-prostaglandin F2alpha] (PMID 27428043)
- 14,15-epoxy-5,8,11-eicosatrienoic acid analog promotes the reaction [REN2 protein results in increased abundance of angiotensin I (1-7)] (PMID 27428043)
- 14,15-epoxy-5,8,11-eicosatrienoic acid analog promotes the reaction [REN2 protein results in increased transport of Nitrogen Oxides] (PMID 27428043)

Effects on cell and tissue processes:
- 14,15-epoxy-5,8,11-eicosatrienoic acid results in increased activation of protein kinase B activity, in Lung, Endothelial Cells, Cells, Cultured (PMID 19464254)
- 14,15-epoxy-5,8,11-eicosatrienoic acid results in increased endothelial tube morphogenesis, in Lung, Endothelial Cells, Cells, Cultured (PMID 19464254)
- 14,15-epoxy-5,8,11-eicosatrienoic acid results in decreased inorganic cation transmembrane transport, in Kidney, Epithelial Cells, Cell Line (PMID 12582005)
- [14,15-epoxy-5,8,11-eicosatrienoic acid results in decreased inorganic cation transmembrane transport] which results in decreased uptake of Rubidium, in Kidney, Epithelial Cells, Cell Line (PMID 12582005)
- 14,15-epoxy-5,8,11-eicosatrienoic acid analog inhibits the reaction [REN2 protein results in decreased positive regulation of blood circulation], in Kidney (PMID 27428043)
- 14,15-epoxy-5,8,11-eicosatrienoic acid results in increased positive regulation of endothelial cell proliferation, in Lung, Endothelial Cells, Cells, Cultured (PMID 19464254)
- 14,15-epoxy-5,8,11-eicosatrienoic acid analog inhibits the reaction [REN2 protein results in decreased positive regulation of glomerular filtration], in Kidney (PMID 27428043)
- 14,15-epoxy-5,8,11-eicosatrienoic acid analog inhibits the reaction [REN2 protein results in increased positive regulation of systemic arterial blood pressure], in Cardiovascular System (PMID 27428043)
- 14,15-epoxy-5,8,11-eicosatrienoic acid analog inhibits the reaction [REN2 protein affects regulation of renal sodium excretion], in Urine (PMID 27428043)
- 14,15-epoxy-5,8,11-eicosatrienoic acid results in increased vasodilation, in Basilar Artery (PMID 16782846)
